Selective inhibition of human brain tumor cell proliferation via multifunctional quantum dot-based siRNA delivery
Selective inhibition of human brain tumor cell proliferation via multifunctional quantum dot-based siRNA delivery. Jongjin Jung, et al. Angew Chem Int Ed Engl. 2010;49(1):103-107. PMC2849006, F1

(A): Quantum dots as a multi-functional nanoplatform to deliver siRNA and to elucidate of EGFRvIII- knockdown effect of PI3K signaling pathway in U87-EGFRvIII (B): Detailed structural information of multifunctional siRNA-QDs (C): Two different strategies for the siRNA-QD conjugate. (C1) Linker for attaching siRNA to QDs through a disulfide linkage which was easily reduced within the cells to release the siRNA. (C2) Linker for covalently conjugating siRNA to QDs which enabled tracking of siRNA-QDs within the cells.
